Organism: Synechococcus sp. JA-3-3Ab
Source: RegPrecise 3
Regulator type: Transcription factor
Regulation mode: repressor
Size: 4 genes in 1 operons
Method: comparative genomics reconstruction; positions are relative to the first gene's start codon

Regulated operons:
- sufE-znuA-znuB-znuC. Site: TTATGATTGATTATCATTCTCAT at -39 (score 5.7). Genes: sufE (CYA_2533): Cysteine desulfuration protein; znuA (CYA_2532): Zinc ABC transporter, substrate-binding protein; znuB (CYA_2531): Zinc ABC transporter, ATP-binding protein; znuC (CYA_2529): Zinc ABC transporter, permease protein.

Regulon: Zur regulon
Biological process: Zinc homeostasis
Effector: Zinc ion, (Zn2+)
Regulator family: FUR
Regulator locus tag: CYA_1383
Regulog: Zur - Cyanobacteria
